Arabidopsis thaliana: enzymatic reactions outside pathways, EC 5.5

Source: AraCyc

Reactions:
- all-trans neurosporene <=> α-zeacarotene (EC 5.5.1; RXN-8040)
   enzyme: neurosporene ε cyclase, encoded by LUT2 (AT5G57030.1); evidence: computational
- all-trans neurosporene <=> β-zeacarotene (EC 5.5.1; RXN-8038)
   enzyme: neurosporene β-cyclase, encoded by LYC (AT3G10230.1); evidence: computational
- a carotenoid ψ-end group <=> a carotenoid ε-end group (EC 5.5.1.18; RXN-12495)
   enzyme: lycopene ε-cyclase, encoded by LUT2 (AT5G57030.1); evidence: computational
- a carotenoid ψ-end group <=> a carotenoid β-end group (EC 5.5.1.19; RXN-12496)
   enzyme: lycopene β-cyclase, encoded by LYC (AT3G10230.1), AT2G32640.1; evidence: computational
- a chalcone <=> a flavanone (EC 5.5.1.6; CHALCONE-ISOMERASE-RXN)
   enzyme: chalcone isomerase, encoded by AT5G66230.2, AT1G53520.1, AT2G26310.1, AT3G63170.1, AT5G05270.1; evidence: computational
   enzyme: chalcone isomerase, encoded by AT3G55120.1, AT5G66220.1; evidence: experimental, PMID 8528278
